# Kynurenine 3-monooxygenase (gene KMO, UniProt O15229, HMDBP02606, locus 1q42-q44); also called Kynurenine 3-hydroxylase

Organism: Homo sapiens
EC: 1.14.13.9
Location: Multi-pass membrane protein; Mitochondrion outer membrane
General function: Involved in monooxygenase activity
Specific function: Catalyzes the hydroxylation of L-kynurenine (L-Kyn) to form 3-hydroxy-L-kynurenine (L-3OHKyn). Required for synthesis of quinolinic acid, a neurotoxic NMDA receptor antagonist and potential endogenous inhibitor of NMDA receptor signaling in axonal targeting, synaptogenesis and apoptosis during brain development. Quinolinic acid may also affect NMDA receptor signaling in pancreatic beta cells, osteoblasts, myocardial cells, and the gastrointestinal tract.
Domains: FAD_binding_3 (PF01494)

## Reactions
reaction R01960 (experimental data)

## Associated metabolites
L-Kynurenine; Hydroxykynurenine; FAD; NAD; NADP; NADPH; Oxygen; Water; Quinolinic acid; L-3-Hydroxykynurenine; Hydrogen Ion

## Pathways
NAD(+) biosynthesis; Tryptophan metabolism (map00380); Tryptophan metabolism (map00380)

## Gene Ontology
Biological process: kynurenine metabolic process; response to salt stress; tryptophan catabolic process to kynurenine; tryptophan catabolic process; NAD biosynthetic process
Cellular component: integral to membrane; mitochondrial inner membrane; cytosol; mitochondrial outer membrane
Function: monooxygenase activity; catalytic activity; oxidoreductase activity
Molecular function: flavin adenine dinucleotide binding; NAD(P)H oxidase activity; kynurenine 3-monooxygenase activity
Process: metabolic process; oxidation reduction

## References
PMID 16710414, PMID 9237672, PMID 10672018, PMID 12402501